# ITGA4+ITGB1
Organism: Homo sapiens

Receptors in cell-cell communication lists:
VCAM1 (Vascular cell adhesion protein 1): listed by Baccin 2019 (via LIANA), CellChatDB (via LIANA), CellChatDB v2, OmniPath ligrecextra; VCAM signalling; cell-cell contact; KEGG: hsa04514
CD14 (Monocyte differentiation antigen CD14): listed by Baccin 2019 (via LIANA)
ICAM4 (Intercellular adhesion molecule 4): listed by Baccin 2019 (via LIANA)
JAM2 (Junctional adhesion molecule B): listed by Baccin 2019 (via LIANA)